Organism: Burkholderia thailandensis (strain ATCC 700388 / DSM 13276 / CCUG 48851 / CIP 106301 / E264)

Sub-pathway: cob(II)yrinate a,c-diamide from sirohydrochlorin (anaerobic route)
Step 6 of 10: Cobalt-precorrin-5B C(1)-methyltransferase, gene cbiD (BTH_I2396), UniProt Q2SVY2, EC 2.1.1.195
  Co-precorrin-5B + S-adenosyl-L-methionine = Co-precorrin-6A + S-adenosyl-L-homocysteine [RHEA:26285]
  Function: Catalyzes the methylation of C-1 in cobalt-precorrin-5B to form cobalt-precorrin-6A.
  Evidence for the pathway: by sequence model

Pathway: adenosylcobalamin biosynthesis (cofactor biosynthesis) in Burkholderia thailandensis (strain ATCC 700388 / DSM 13276 / CCUG 48851 / CIP 106301 / E264).
